LAT: innate immunity interactions
Curated in InnateDB. Organism: Homo sapiens.

- FLOT1 interacts with LAT (physical association). anti bait coimmunoprecipitation, T cell, peripheral blood mononuclear cell, PMID 17634952
- PTPN1 physically interacts with LAT (physical interaction). in gel phosphatase assay, platelet, blood, PMID 12857726